Fructose-1,6-bisphosphatase (FBP1, YLR377C, UniProt P09201); also called FBPase, D-fructose-1,6-bisphosphate 1-phosphohydrolase

Organism: Saccharomyces cerevisiae S288C
EC: 3.1.3.11
Location: Cytoplasmic
General function: Involved in phosphoric ester hydrolase activity
Specific function: D-fructose 1,6-bisphosphate + H(2)O = D- fructose 6-phosphate + phosphate

Pathways:
Fructose and mannose metabolism (ec00051); Glycolysis / Gluconeogenesis (ec00010); Methane metabolism (ec00680); Pentose phosphate pathway (ec00030)

Reactions:
water + Fructose 1,6-bisphosphate => Fructose 6-phosphate + phosphate

Metabolites:
Fructose 6-phosphate; Fructose 1,6-bisphosphate; D-fructose 1,6-bisphosphate; water; phosphate

Gene Ontology:
Function: catalytic activity; hydrolase activity; hydrolase activity, acting on ester bonds; phosphoric ester hydrolase activity
Process: metabolic process; primary metabolic process; carbohydrate metabolic process

References:
PMID 2834361, PMID 2841162, PMID 9169871, PMID 17322287, PMID 3008716, PMID 14562106